# ABCA1-ABCA12- NR1H2 complex

Organism: Homo sapiens
Source: CORUM
Cell line: HElA cells
Purification: coimmunoprecipitation
Reference: PMID 23931754

An interaction between ABCA12, ABCA1, and LXR beta that is required for ABCA1 localization to the cell surface and is necessary for its normal activity and stability.

Subunits (3):
- ABCA1 (ATP binding cassette subfamily A member 1): Phospholipid-transporting ATPase ABCA1
- ABCA12 (ATP binding cassette subfamily A member 12): Glucosylceramide transporter ABCA12
- NR1H2 (nuclear receptor subfamily 1 group H member 2): Oxysterols receptor LXR-beta

Synonyms: ABCA1-ABCA12-LXR beta complex
Functions: cholesterol homeostasis
